# HTATIP2 (HIV-1 Tat interactive protein 2)

Organism: Homo sapiens
Source: TRRUST v2
Content: regulatory links found by sentence-based text mining and checked by hand

Repressed targets (3):
- MMP2 (matrix metallopeptidase 2): PMID 19349353
- SPP1 (secreted phosphoprotein 1): PMID 18537194, 19349353
- VEGFA (vascular endothelial growth factor A): PMID 19349353
